MNXR120137: reaction in the MetaNetX namespace

Reaction: a linoleyl-[acp] (MNXM148325) + H(+) (MNXM1) + AMP (MNXM728294) = linoleyl-AMP (MNXM148326) + a soluble [acyl-carrier protein] (MNXM740695)
Mass and charge balanced.
Compounds:
- a linoleyl-[acp] (MNXM148325; metacycM:CPD-17732), C32H55N3O9PS*2, charge -1, SMILES [*]N[C@@H](COP(=O)([O-])OCC(C)(C)[C@@H](O)C(=O)NCCC(=O)NCCSC(=O)CCCCCCC/C=C\C/C=C\CCCCC)C([*])=O
- H(+) (MNXM1; mnx:PROTON), H, charge 1, SMILES [H+]
- AMP (MNXM728294; chebi:456215), C10H12N5O7P, charge -2, SMILES NC1=NC=NC2=C1N=CN2[C@@H]1O[C@H](COP(=O)([O-])[O-])[C@@H](O)[C@H]1O
- linoleyl-AMP (MNXM148326; metacycM:CPD-17731), C28H43N5O8P, charge -1, SMILES CCCCC/C=C\C/C=C\CCCCCCCC(=O)OP(=O)([O-])OC[C@H]1O[C@@H](N2C=NC3=C(N)N=CN=C32)[C@H](O)[C@@H]1O
- a soluble [acyl-carrier protein] (MNXM740695; metacycM:ACP), C14H25N3O8PS*2, charge -1, SMILES [*]N[C@@H](COP(=O)([O-])OCC(C)(C)[C@@H](O)C(=O)NCCC(=O)NCCS)C([*])=O
EC numbers: 6.1

The same reaction in each source database:
- MetaCyc RXN-16499: linoleyl-AMP + a soluble [acyl-carrier protein] => a linoleyl-[acp] + AMP + H+
